Kinetic measurements of one enzymatic reaction
Homo sapiens: carboxypeptidase M (EC 3.4.17.12), CPM (P14384). Source: Human carboxypeptidase M. Purification and characterization of a membrane-bound carboxypeptidase that cleaves peptide hormones (PMID 2914904).
  - forward direction; tissue placenta; rate law Michaelis-Menten; pH 7, 37 °C; kcat/Km(Leu-enkephalin-Arg) 2.833e+04 M^-1 s^-1, concentration(unknown compound) 5e-05 to 0.0002 mg/ml, concentration(Leu-enkephalin-Arg) 5e-07 to 0.001 M, Km(Leu-enkephalin-Arg) 6.3e-05 M, kcat 1.767 s^-1

Reaction: H2O + Leu-enkephalin-Arg <-> L-Arginine + Leu-enkephalin (SABIO-RK)
MetaNetX Reaction: MNXR131238